Anthracyclines
Mus musculus, Comparative Toxicogenomics Database, MeSH D018943

Effects on cell and tissue processes:
- 1,3-dimethylurea inhibits the reaction [Anthracyclines results in increased membrane lipid catabolic process], in Heart, Microsomes (PMID 6411900)
- 1,3-dimethylurea inhibits the reaction [Anthracyclines results in increased membrane lipid catabolic process], in Liver, Microsomes (PMID 6411900)
- Edetic Acid inhibits the reaction [Anthracyclines results in increased membrane lipid catabolic process], in Microsomes (PMID 6411900)
- Glutathione inhibits the reaction [Anthracyclines results in increased membrane lipid catabolic process], in Heart, Microsomes (PMID 6411900)
- Glutathione inhibits the reaction [Anthracyclines results in increased membrane lipid catabolic process], in Liver, Microsomes (PMID 6411900)
- Iron affects the reaction [Anthracyclines results in increased membrane lipid catabolic process], in Microsomes (PMID 6411900)
- NAD affects the reaction [Anthracyclines results in increased membrane lipid catabolic process], in Liver, Microsomes (PMID 6411900)
- NADP affects the reaction [Anthracyclines results in increased membrane lipid catabolic process], in Microsomes (PMID 6411900)
